Curated chemical-gene interactions, Comparative Toxicogenomics Database
Organism: Rattus norvegicus

Interactions in context:
- the compound binds to and results in decreased activity of NR3C1 protein (PMID 15784656)
- the compound inhibits the reaction [Prednisolone results in increased activity of TAT protein] (PMID 15784656)
- the compound inhibits the reaction [Prednisolone results in increased expression of TAT mRNA] (PMID 15784656)

Compound: (3b,5b,7a,12a)-7,12-dihydroxy-3-(2-((4-((11b,17b)-17-hydroxy-3-oxo-17-prop-1-ynylestra-4,9-dien-11-yl) phenyl)(methyl)amino)ethoxy)cholan-24-oic acid (MeSH C503101)
